Pathway: UDP-N-acetyl-alpha-D-glucosamine biosynthesis
Organism: Rhodopseudomonas palustris (strain ATCC BAA-98 / CGA009)

Class: Nucleotide-sugar biosynthesis

Sub-pathway: N-acetyl-alpha-D-glucosamine 1-phosphate from alpha-D-glucosamine 6-phosphate (route II)
Step 2 of 2: Bifunctional protein GlmU, gene glmU (RPA2659), UniProt Q6N6F8, EC 2.7.7.23, 2.3.1.157
  alpha-D-glucosamine 1-phosphate + acetyl-CoA = N-acetyl-alpha-D-glucosamine 1-phosphate + CoA + H(+) [RHEA:13725]
  N-acetyl-alpha-D-glucosamine 1-phosphate + UTP + H(+) = UDP-N-acetyl-alpha-D-glucosamine + diphosphate [RHEA:13509]
  Cofactors: Mg(2+)
  Location: Cytoplasm
  Evidence for the pathway: by sequence model

Sub-pathway: UDP-N-acetyl-alpha-D-glucosamine from N-acetyl-alpha-D-glucosamine 1-phosphate
Step 1 of 1: Bifunctional protein GlmU, gene glmU (RPA2659), UniProt Q6N6F8, EC 2.7.7.23, 2.3.1.157
  alpha-D-glucosamine 1-phosphate + acetyl-CoA = N-acetyl-alpha-D-glucosamine 1-phosphate + CoA + H(+) [RHEA:13725]
  N-acetyl-alpha-D-glucosamine 1-phosphate + UTP + H(+) = UDP-N-acetyl-alpha-D-glucosamine + diphosphate [RHEA:13509]
  Cofactors: Mg(2+)
  Location: Cytoplasm
  Evidence for the pathway: by sequence model
